Haecon_GEMv05: Pool reactions (part 2 of 2)
Organism: Haemonchus contortus
46 reactions and 2 genes.

- 0.0005 1-acylglycerol-3P-10,13,16,19-doco + 0.0005 1-acylglycerol-3P-10,13,16-docosa + 0.0005 1-acylglycerol-3P-10-heptade + 0.0005 1-acylglycerol-3P-11,14,17-eico + 0.0005 1-acylglycerol-3P-11,14-eicosa + 0.0005 1-acylglycerol-3P-11-docose + 0.0005 1-acylglycerol-3P-11-eico + 0.0005 1-acylglycerol-3P-12,15,18,21-tetra + 0.0005 1-acylglycerol-3P-13,16,19-doco + 0.0005 1-acylglycerol-3P-13,16-docosa + 0.0005 1-acylglycerol-3P-13-docose + 0.0005 1-acylglycerol-3P-13-eicose + 0.0005 1-acylglycerol-3P-13-octade + 0.0005 1-acylglycerol-3P-15-tetra + 0.0931 1-acylglycerol-3P-4,7,10,13,16,19-doco + 0.0055 1-acylglycerol-3P-4,7,10,13,16-docosa + 0.0286 1-acylglycerol-3P-5,8,11,14,17-eico + 0.0005 1-acylglycerol-3P-5,8,11-eico + 0.0005 1-acylglycerol-3P-5-tetrade + 0.0005 1-acylglycerol-3P-6,9,12,15,18,21-tetra + 0.0005 1-acylglycerol-3P-6,9,12,15,18-tetraco + 0.0025 1-acylglycerol-3P-6,9,12,15-octa + 0.0005 1-acylglycerol-3P-6,9-octa + 0.0329 1-acylglycerol-3P-7,10,13,16,19-docosa + 0.0043 1-acylglycerol-3P-7,10,13,16-docosa + 0.0058 1-acylglycerol-3P-7-hexade + 0.0005 1-acylglycerol-3P-7-octade + 0.0005 1-acylglycerol-3P-7-tetrade + 0.0174 1-acylglycerol-3P-8,11,14,17-eico + 0.0005 1-acylglycerol-3P-8,11-eico + 0.0005 1-acylglycerol-3P-9,12,15,18,21-tetra + 0.0005 1-acylglycerol-3P-9,12,15,18-tetraco + 0.0005 1-acylglycerol-3P-9-eicose + 0.0005 1-acylglycerol-3P-9-heptade + 0.0005 1-acylglycerol-3P-9-octade + 0.0005 1-acylglycerol-3P-9-tetrade + 0.2005 1-acylglycerol-3P-arach + 0.0131 1-acylglycerol-3P-cis-vac + 0.0089 1-acylglycerol-3P-dihomo-gamma + 0.0005 1-acylglycerol-3P-docosa + 0.0005 1-acylglycerol-3P-eico + 0.0011 1-acylglycerol-3P-gamma-lin + 0.0005 1-acylglycerol-3P-heneico + 0.0005 1-acylglycerol-3P-heptade + 0.0005 1-acylglycerol-3P-hexacosa + 0.0005 1-acylglycerol-3P-hexecose + 0.0005 1-acylglycerol-3P-laur + 0.0177 1-acylglycerol-3P-lin + 0.0035 1-acylglycerol-3P-linolen + 0.0055 1-acylglycerol-3P-myrist + 0.0005 1-acylglycerol-3P-nanode + 0.0323 1-acylglycerol-3P-ol + 0.0337 1-acylglycerol-3P-palm + 0.0005 1-acylglycerol-3P-palmn + 0.0005 1-acylglycerol-3P-pentade + 0.4731 1-acylglycerol-3P-stea + 0.0005 1-acylglycerol-3P-tetraco + 0.0005 1-acylglycerol-3P-trico + 0.0005 1-acylglycerol-3P-tridec → 1-acylglycerol-3P-LD-PS pool (liver tissue) in the cytosol. MAR00558, no gene assigned. PMID 16137926.
- 0.0005 1-acylglycerol-3P-10,13,16,19-doco + 0.0005 1-acylglycerol-3P-10,13,16-docosa + 0.0005 1-acylglycerol-3P-10-heptade + 0.0005 1-acylglycerol-3P-11,14,17-eico + 0.0005 1-acylglycerol-3P-11,14-eicosa + 0.0005 1-acylglycerol-3P-11-docose + 0.0005 1-acylglycerol-3P-11-eico + 0.0005 1-acylglycerol-3P-12,15,18,21-tetra + 0.0005 1-acylglycerol-3P-13,16,19-doco + 0.0005 1-acylglycerol-3P-13,16-docosa + 0.0005 1-acylglycerol-3P-13-docose + 0.0005 1-acylglycerol-3P-13-eicose + 0.0005 1-acylglycerol-3P-13-octade + 0.0005 1-acylglycerol-3P-15-tetra + 0.0269 1-acylglycerol-3P-4,7,10,13,16,19-doco + 0.0124 1-acylglycerol-3P-4,7,10,13,16-docosa + 0.0043 1-acylglycerol-3P-5,8,11,14,17-eico + 0.0005 1-acylglycerol-3P-5,8,11-eico + 0.0005 1-acylglycerol-3P-5-tetrade + 0.0005 1-acylglycerol-3P-6,9,12,15,18,21-tetra + 0.0005 1-acylglycerol-3P-6,9,12,15,18-tetraco + 0.0027 1-acylglycerol-3P-6,9,12,15-octa + 0.0005 1-acylglycerol-3P-6,9-octa + 0.0101 1-acylglycerol-3P-7,10,13,16,19-docosa + 0.0031 1-acylglycerol-3P-7,10,13,16-docosa + 0.0053 1-acylglycerol-3P-7-hexade + 0.0005 1-acylglycerol-3P-7-octade + 0.0005 1-acylglycerol-3P-7-tetrade + 0.0179 1-acylglycerol-3P-8,11,14,17-eico + 0.0005 1-acylglycerol-3P-8,11-eico + 0.0005 1-acylglycerol-3P-9,12,15,18,21-tetra + 0.0005 1-acylglycerol-3P-9,12,15,18-tetraco + 0.0005 1-acylglycerol-3P-9-eicose + 0.0005 1-acylglycerol-3P-9-heptade + 0.0005 1-acylglycerol-3P-9-octade + 0.0005 1-acylglycerol-3P-9-tetrade + 0.2118 1-acylglycerol-3P-arach + 0.0266 1-acylglycerol-3P-cis-vac + 0.0228 1-acylglycerol-3P-dihomo-gamma + 0.0005 1-acylglycerol-3P-docosa + 0.0005 1-acylglycerol-3P-eico + 0.0012 1-acylglycerol-3P-gamma-lin + 0.0005 1-acylglycerol-3P-heneico + 0.0005 1-acylglycerol-3P-heptade + 0.0005 1-acylglycerol-3P-hexacosa + 0.0005 1-acylglycerol-3P-hexecose + 0.0005 1-acylglycerol-3P-laur + 0.0678 1-acylglycerol-3P-lin + 0.0019 1-acylglycerol-3P-linolen + 0.0056 1-acylglycerol-3P-myrist + 0.0005 1-acylglycerol-3P-nanode + 0.136 1-acylglycerol-3P-ol + 0.0678 1-acylglycerol-3P-palm + 0.0005 1-acylglycerol-3P-palmn + 0.0005 1-acylglycerol-3P-pentade + 0.3553 1-acylglycerol-3P-stea + 0.0005 1-acylglycerol-3P-tetraco + 0.0005 1-acylglycerol-3P-trico + 0.0005 1-acylglycerol-3P-tridec → 1-acylglycerol-3P-LD-PI pool (liver tissue) in the cytosol. MAR00559, no gene assigned. PMID 16137927.
- 0.002 1-acylglycerol-3P-10,13,16,19-doco + 0.002 1-acylglycerol-3P-10,13,16-docosa + 0.002 1-acylglycerol-3P-10-heptade + 0.002 1-acylglycerol-3P-11,14,17-eico + 0.002 1-acylglycerol-3P-11,14-eicosa + 0.002 1-acylglycerol-3P-11-docose + 0.002 1-acylglycerol-3P-11-eico + 0.002 1-acylglycerol-3P-12,15,18,21-tetra + 0.002 1-acylglycerol-3P-13,16,19-doco + 0.002 1-acylglycerol-3P-13,16-docosa + 0.002 1-acylglycerol-3P-13-docose + 0.002 1-acylglycerol-3P-13-eicose + 0.002 1-acylglycerol-3P-13-octade + 0.002 1-acylglycerol-3P-15-tetra + 0.003 1-acylglycerol-3P-4,7,10,13,16,19-doco + 0.002 1-acylglycerol-3P-4,7,10,13,16-docosa + 0.0068 1-acylglycerol-3P-5,8,11,14,17-eico + 0.002 1-acylglycerol-3P-5,8,11-eico + 0.002 1-acylglycerol-3P-5-tetrade + 0.002 1-acylglycerol-3P-6,9,12,15,18,21-tetra + 0.002 1-acylglycerol-3P-6,9,12,15,18-tetraco + 0.002 1-acylglycerol-3P-6,9,12,15-octa + 0.002 1-acylglycerol-3P-6,9-octa + 0.002 1-acylglycerol-3P-7,10,13,16,19-docosa + 0.002 1-acylglycerol-3P-7,10,13,16-docosa + 0.0358 1-acylglycerol-3P-7-hexade + 0.002 1-acylglycerol-3P-7-octade + 0.002 1-acylglycerol-3P-7-tetrade + 0.002 1-acylglycerol-3P-8,11,14,17-eico + 0.002 1-acylglycerol-3P-8,11-eico + 0.002 1-acylglycerol-3P-9,12,15,18,21-tetra + 0.002 1-acylglycerol-3P-9,12,15,18-tetraco + 0.002 1-acylglycerol-3P-9-eicose + 0.002 1-acylglycerol-3P-9-heptade + 0.002 1-acylglycerol-3P-9-octade + 0.002 1-acylglycerol-3P-9-tetrade + 0.0136 1-acylglycerol-3P-arach + 0.0453 1-acylglycerol-3P-cis-vac + 0.002 1-acylglycerol-3P-dihomo-gamma + 0.002 1-acylglycerol-3P-docosa + 0.002 1-acylglycerol-3P-eico + 0.002 1-acylglycerol-3P-gamma-lin + 0.002 1-acylglycerol-3P-heneico + 0.002 1-acylglycerol-3P-heptade + 0.002 1-acylglycerol-3P-hexacosa + 0.002 1-acylglycerol-3P-hexecose + 0.002 1-acylglycerol-3P-laur + 0.025 1-acylglycerol-3P-lin + 0.0075 1-acylglycerol-3P-linolen + 0.011 1-acylglycerol-3P-myrist + 0.002 1-acylglycerol-3P-nanode + 0.061 1-acylglycerol-3P-ol + 0.557 1-acylglycerol-3P-palm + 0.002 1-acylglycerol-3P-palmn + 0.002 1-acylglycerol-3P-pentade + 0.138 1-acylglycerol-3P-stea + 0.002 1-acylglycerol-3P-tetraco + 0.002 1-acylglycerol-3P-trico + 0.002 1-acylglycerol-3P-tridec → 1-acylglycerol-3P-LD-SM pool (liver tissue) in the cytosol. MAR00560, no gene assigned. PMID 16137928.
- 0.0001 1-acylglycerol-3P-10,13,16,19-doco + 0.0001 1-acylglycerol-3P-10,13,16-docosa + 0.0001 1-acylglycerol-3P-10-heptade + 0.0001 1-acylglycerol-3P-11,14,17-eico + 0.0001 1-acylglycerol-3P-11,14-eicosa + 0.0001 1-acylglycerol-3P-11-docose + 0.0001 1-acylglycerol-3P-11-eico + 0.0001 1-acylglycerol-3P-12,15,18,21-tetra + 0.0001 1-acylglycerol-3P-13,16,19-doco + 0.0001 1-acylglycerol-3P-13,16-docosa + 0.0001 1-acylglycerol-3P-13-docose + 0.0001 1-acylglycerol-3P-13-eicose + 0.0001 1-acylglycerol-3P-13-octade + 0.0001 1-acylglycerol-3P-15-tetra + 0.0081 1-acylglycerol-3P-4,7,10,13,16,19-doco + 0.0016 1-acylglycerol-3P-4,7,10,13,16-docosa + 0.0003 1-acylglycerol-3P-5,8,11,14,17-eico + 0.0001 1-acylglycerol-3P-5,8,11-eico + 0.0001 1-acylglycerol-3P-5-tetrade + 0.0001 1-acylglycerol-3P-6,9,12,15,18,21-tetra + 0.0001 1-acylglycerol-3P-6,9,12,15,18-tetraco + 0.0025 1-acylglycerol-3P-6,9,12,15-octa + 0.0001 1-acylglycerol-3P-6,9-octa + 0.0018 1-acylglycerol-3P-7,10,13,16,19-docosa + 0.0032 1-acylglycerol-3P-7,10,13,16-docosa + 0.0229 1-acylglycerol-3P-7-hexade + 0.0001 1-acylglycerol-3P-7-octade + 0.0001 1-acylglycerol-3P-7-tetrade + 0.0001 1-acylglycerol-3P-8,11,14,17-eico + 0.0001 1-acylglycerol-3P-8,11-eico + 0.0001 1-acylglycerol-3P-9,12,15,18,21-tetra + 0.0001 1-acylglycerol-3P-9,12,15,18-tetraco + 0.0001 1-acylglycerol-3P-9-eicose + 0.0001 1-acylglycerol-3P-9-heptade + 0.0001 1-acylglycerol-3P-9-octade + 0.0001 1-acylglycerol-3P-9-tetrade + 0.0521 1-acylglycerol-3P-arach + 0.0217 1-acylglycerol-3P-cis-vac + 0.0023 1-acylglycerol-3P-dihomo-gamma + 0.0001 1-acylglycerol-3P-docosa + 0.0001 1-acylglycerol-3P-eico + 0.003 1-acylglycerol-3P-gamma-lin + 0.0001 1-acylglycerol-3P-heneico + 0.0001 1-acylglycerol-3P-heptade + 0.0001 1-acylglycerol-3P-hexacosa + 0.0001 1-acylglycerol-3P-hexecose + 0.0001 1-acylglycerol-3P-laur + 0.281 1-acylglycerol-3P-lin + 0.0119 1-acylglycerol-3P-linolen + 0.0024 1-acylglycerol-3P-myrist + 0.0001 1-acylglycerol-3P-nanode + 0.4226 1-acylglycerol-3P-ol + 0.12 1-acylglycerol-3P-palm + 0.0001 1-acylglycerol-3P-palmn + 0.0001 1-acylglycerol-3P-pentade + 0.0384 1-acylglycerol-3P-stea + 0.0001 1-acylglycerol-3P-tetraco + 0.0001 1-acylglycerol-3P-trico + 0.0001 1-acylglycerol-3P-tridec → 1-acylglycerol-3P-bile-PC pool in the cytosol. MAR00561, no gene assigned. PMID 3111757.
- acyl-CoA pool ⇌ 0.0004 (10Z)-heptadecenoyl-CoA + 0.0004 (11Z)-docosenoyl-CoA + 0.0004 (11Z)-eicosenoyl-CoA + 0.0004 (11Z,14Z)-eicosadienoyl-CoA + 0.0004 (11Z,14Z,17Z)-eicosatrienoyl-CoA + 0.0004 (13Z)-docosenoyl-CoA + 0.0004 (13Z)-eicosenoyl-CoA + 0.0004 (13Z)-octadecenoyl-CoA + 0.0004 (13Z,16Z)-docosadienoyl-CoA + 0.0004 (15Z)-tetracosenoyl-CoA + 0.0038 (4Z,7Z,10Z,13Z,16Z)-docosapentaenoyl-CoA + 0.0278 (4Z,7Z,10Z,13Z,16Z,19Z)-docosahexaenoyl-CoA + 0.0004 (5Z,8Z,11Z)-eicosatrienoyl-CoA + 0.0116 (5Z,8Z,11Z,14Z,17Z)-eicosapentaenoyl-CoA + 0.0004 (6Z,9Z)-octadecadienoyl-CoA + 0.0025 (6Z,9Z,12Z,15Z)-octadecatetraenoyl-CoA + 0.0004 (6Z,9Z,12Z,15Z,18Z)-tetracosapentaenoyl-CoA + 0.0004 (6Z,9Z,12Z,15Z,18Z,21Z)-tetracosahexaenoyl-CoA + 0.0004 (7Z)-octadecenoyl-CoA + 0.0004 (7Z)-tetradecenoyl-CoA + 0.0014 (7Z,10Z,13Z,16Z)-docosatetraenoyl-CoA + 0.0059 (7Z,10Z,13Z,16Z,19Z)-docosapentaenoyl-CoA + 0.0004 (8Z,11Z)-eicosadienoyl-CoA + 0.0115 (8Z,11Z,14Z,17Z)-eicosatetraenoyl-CoA + 0.0004 (9E)-octadecenoyl-CoA + 0.0004 (9E)-tetradecenoyl-CoA + 0.0004 (9Z,12Z,15Z,18Z)-tetracosatetraenoyl-CoA + 0.0004 (9Z,12Z,15Z,18Z,21Z)-tetracosapentaenoyl-CoA + 0.0004 10,13,16,19-docosatetraenoyl-CoA + 0.0004 10,13,16-docosatrienoyl-CoA + 0.0004 12,15,18,21-tetracosatetraenoyl-CoA + 0.0004 13,16,19-docosatrienoyl-CoA + 0.0004 5-tetradecenoyl-CoA + 0.0004 7-hexadecenoyl-CoA + 0.0004 9-eicosenoyl-CoA + 0.0004 9-heptadecenoyl-CoA + 0.1083 arachidonyl-CoA + 0.025 cis-vaccenoyl-CoA + 0.0215 dihomo-gamma-linolenoyl-CoA + 0.0004 docosanoyl-CoA + 0.0004 eicosanoyl-CoA + 0.0029 gamma-linolenoyl-CoA + 0.0004 heneicosanoyl-CoA + 0.0004 heptadecanoyl-CoA + 0.0004 hexacosanoyl-CoA + 0.0004 hexacosenoyl-CoA + 0.0004 lauroyl-CoA + 0.0084 linolenoyl-CoA + 0.1915 linoleoyl-CoA + 0.0133 myristoyl-CoA + 0.0004 nonadecanoyl-CoA + 0.1545 oleoyl-CoA + 0.0219 palmitoleoyl-CoA + 0.222 palmitoyl-CoA + 0.0004 pentadecanoyl-CoA + 0.1498 stearoyl-CoA + 0.0004 tetracosanoyl-CoA + 0.0004 tricosanoyl-CoA + 0.0004 tridecanoyl-CoA in the cytosol. acyl-CoA pool formation and breakdown, no gene assigned.
- 0.0001 (10Z)-heptadecenoyl-CoA + 0.0001 (11Z)-docosenoyl-CoA + 0.0001 (11Z)-eicosenoyl-CoA + 0.0001 (11Z,14Z)-eicosadienoyl-CoA + 0.0001 (11Z,14Z,17Z)-eicosatrienoyl-CoA + 0.0001 (13Z)-docosenoyl-CoA + 0.0001 (13Z)-eicosenoyl-CoA + 0.0001 (13Z)-octadecenoyl-CoA + 0.0001 (13Z,16Z)-docosadienoyl-CoA + 0.0001 (15Z)-tetracosenoyl-CoA + 0.0008 (4Z,7Z,10Z,13Z,16Z)-docosapentaenoyl-CoA + 0.0268 (4Z,7Z,10Z,13Z,16Z,19Z)-docosahexaenoyl-CoA + 0.0001 (5Z,8Z,11Z)-eicosatrienoyl-CoA + 0.0068 (5Z,8Z,11Z,14Z,17Z)-eicosapentaenoyl-CoA + 0.0001 (6Z,9Z)-octadecadienoyl-CoA + 0.0024 (6Z,9Z,12Z,15Z)-octadecatetraenoyl-CoA + 0.0001 (6Z,9Z,12Z,15Z,18Z)-tetracosapentaenoyl-CoA + 0.0001 (6Z,9Z,12Z,15Z,18Z,21Z)-tetracosahexaenoyl-CoA + 0.0001 (7Z)-octadecenoyl-CoA + 0.0001 (7Z)-tetradecenoyl-CoA + 0.0008 (7Z,10Z,13Z,16Z)-docosatetraenoyl-CoA + 0.0053 (7Z,10Z,13Z,16Z,19Z)-docosapentaenoyl-CoA + 0.0001 (8Z,11Z)-eicosadienoyl-CoA + 0.0001 (8Z,11Z,14Z,17Z)-eicosatetraenoyl-CoA + 0.0001 (9E)-octadecenoyl-CoA + 0.0001 (9E)-tetradecenoyl-CoA + 0.0001 (9Z,12Z,15Z,18Z)-tetracosatetraenoyl-CoA + 0.0001 (9Z,12Z,15Z,18Z,21Z)-tetracosapentaenoyl-CoA + 0.0001 10,13,16,19-docosatetraenoyl-CoA + 0.0001 10,13,16-docosatrienoyl-CoA + 0.0001 12,15,18,21-tetracosatetraenoyl-CoA + 0.0001 13,16,19-docosatrienoyl-CoA + 0.0001 5-tetradecenoyl-CoA + 0.0288 7-hexadecenoyl-CoA + 0.0001 9-eicosenoyl-CoA + 0.0001 9-heptadecenoyl-CoA + 0.0544 arachidonyl-CoA + 0.0241 cis-vaccenoyl-CoA + 0.0091 dihomo-gamma-linolenoyl-CoA + 0.0001 docosanoyl-CoA + 0.0001 eicosanoyl-CoA + 0.0048 gamma-linolenoyl-CoA + 0.0001 heneicosanoyl-CoA + 0.0001 heptadecanoyl-CoA + 0.0001 hexacosanoyl-CoA + 0.0001 hexacosenoyl-CoA + 0.0001 lauroyl-CoA + 0.0031 linolenoyl-CoA + 0.16 linoleoyl-CoA + 0.0174 myristoyl-CoA + 0.0001 nonadecanoyl-CoA + 0.2632 oleoyl-CoA + 0.0001 palmitoleoyl-CoA + 0.27 palmitoyl-CoA + 0.0001 pentadecanoyl-CoA + 0.118 stearoyl-CoA + 0.0001 tetracosanoyl-CoA + 0.0001 tricosanoyl-CoA + 0.0001 tridecanoyl-CoA → acyl-CoA-CL pool (liver tissue) in the cytosol. MAR00545, no gene assigned. PMID 1550861.
- 0.0001 (10Z)-heptadecenoyl-CoA + 0.0001 (11Z)-docosenoyl-CoA + 0.0001 (11Z)-eicosenoyl-CoA + 0.0001 (11Z,14Z)-eicosadienoyl-CoA + 0.0001 (11Z,14Z,17Z)-eicosatrienoyl-CoA + 0.0001 (13Z)-docosenoyl-CoA + 0.0001 (13Z)-eicosenoyl-CoA + 0.0001 (13Z)-octadecenoyl-CoA + 0.0001 (13Z,16Z)-docosadienoyl-CoA + 0.0001 (15Z)-tetracosenoyl-CoA + 0.0016 (4Z,7Z,10Z,13Z,16Z)-docosapentaenoyl-CoA + 0.0081 (4Z,7Z,10Z,13Z,16Z,19Z)-docosahexaenoyl-CoA + 0.0001 (5Z,8Z,11Z)-eicosatrienoyl-CoA + 0.0003 (5Z,8Z,11Z,14Z,17Z)-eicosapentaenoyl-CoA + 0.0001 (6Z,9Z)-octadecadienoyl-CoA + 0.0025 (6Z,9Z,12Z,15Z)-octadecatetraenoyl-CoA + 0.0001 (6Z,9Z,12Z,15Z,18Z)-tetracosapentaenoyl-CoA + 0.0001 (6Z,9Z,12Z,15Z,18Z,21Z)-tetracosahexaenoyl-CoA + 0.0001 (7Z)-octadecenoyl-CoA + 0.0001 (7Z)-tetradecenoyl-CoA + 0.0032 (7Z,10Z,13Z,16Z)-docosatetraenoyl-CoA + 0.0018 (7Z,10Z,13Z,16Z,19Z)-docosapentaenoyl-CoA + 0.0001 (8Z,11Z)-eicosadienoyl-CoA + 0.0001 (8Z,11Z,14Z,17Z)-eicosatetraenoyl-CoA + 0.0001 (9E)-octadecenoyl-CoA + 0.0001 (9E)-tetradecenoyl-CoA + 0.0001 (9Z,12Z,15Z,18Z)-tetracosatetraenoyl-CoA + 0.0001 (9Z,12Z,15Z,18Z,21Z)-tetracosapentaenoyl-CoA + 0.0001 10,13,16,19-docosatetraenoyl-CoA + 0.0001 10,13,16-docosatrienoyl-CoA + 0.0001 12,15,18,21-tetracosatetraenoyl-CoA + 0.0001 13,16,19-docosatrienoyl-CoA + 0.0001 5-tetradecenoyl-CoA + 0.0229 7-hexadecenoyl-CoA + 0.0001 9-eicosenoyl-CoA + 0.0001 9-heptadecenoyl-CoA + 0.0521 arachidonyl-CoA + 0.0217 cis-vaccenoyl-CoA + 0.0023 dihomo-gamma-linolenoyl-CoA + 0.0001 docosanoyl-CoA + 0.0001 eicosanoyl-CoA + 0.003 gamma-linolenoyl-CoA + 0.0001 heneicosanoyl-CoA + 0.0001 heptadecanoyl-CoA + 0.0001 hexacosanoyl-CoA + 0.0001 hexacosenoyl-CoA + 0.0001 lauroyl-CoA + 0.0119 linolenoyl-CoA + 0.281 linoleoyl-CoA + 0.0024 myristoyl-CoA + 0.0001 nonadecanoyl-CoA + 0.4226 oleoyl-CoA + 0.0001 palmitoleoyl-CoA + 0.12 palmitoyl-CoA + 0.0001 pentadecanoyl-CoA + 0.0384 stearoyl-CoA + 0.0001 tetracosanoyl-CoA + 0.0001 tricosanoyl-CoA + 0.0001 tridecanoyl-CoA → acyl-CoA-LD-TG2 pool (liver tissue) in the cytosol. MAR00546, no gene assigned. PMID 16137923.
- 0.0001 (10Z)-heptadecenoyl-CoA + 0.0001 (11Z)-docosenoyl-CoA + 0.0001 (11Z)-eicosenoyl-CoA + 0.0001 (11Z,14Z)-eicosadienoyl-CoA + 0.0001 (11Z,14Z,17Z)-eicosatrienoyl-CoA + 0.0001 (13Z)-docosenoyl-CoA + 0.0001 (13Z)-eicosenoyl-CoA + 0.0001 (13Z)-octadecenoyl-CoA + 0.0001 (13Z,16Z)-docosadienoyl-CoA + 0.0001 (15Z)-tetracosenoyl-CoA + 0.0011 (4Z,7Z,10Z,13Z,16Z)-docosapentaenoyl-CoA + 0.0221 (4Z,7Z,10Z,13Z,16Z,19Z)-docosahexaenoyl-CoA + 0.0001 (5Z,8Z,11Z)-eicosatrienoyl-CoA + 0.0035 (5Z,8Z,11Z,14Z,17Z)-eicosapentaenoyl-CoA + 0.0001 (6Z,9Z)-octadecadienoyl-CoA + 0.0026 (6Z,9Z,12Z,15Z)-octadecatetraenoyl-CoA + 0.0001 (6Z,9Z,12Z,15Z,18Z)-tetracosapentaenoyl-CoA + 0.0001 (6Z,9Z,12Z,15Z,18Z,21Z)-tetracosahexaenoyl-CoA + 0.0001 (7Z)-octadecenoyl-CoA + 0.0001 (7Z)-tetradecenoyl-CoA + 0.0022 (7Z,10Z,13Z,16Z)-docosatetraenoyl-CoA + 0.0038 (7Z,10Z,13Z,16Z,19Z)-docosapentaenoyl-CoA + 0.0001 (8Z,11Z)-eicosadienoyl-CoA + 0.0001 (8Z,11Z,14Z,17Z)-eicosatetraenoyl-CoA + 0.0001 (9E)-octadecenoyl-CoA + 0.0001 (9E)-tetradecenoyl-CoA + 0.0001 (9Z,12Z,15Z,18Z)-tetracosatetraenoyl-CoA + 0.0001 (9Z,12Z,15Z,18Z,21Z)-tetracosapentaenoyl-CoA + 0.0001 10,13,16,19-docosatetraenoyl-CoA + 0.0001 10,13,16-docosatrienoyl-CoA + 0.0001 12,15,18,21-tetracosatetraenoyl-CoA + 0.0001 13,16,19-docosatrienoyl-CoA + 0.0001 5-tetradecenoyl-CoA + 0.014 7-hexadecenoyl-CoA + 0.0001 9-eicosenoyl-CoA + 0.0001 9-heptadecenoyl-CoA + 0.0264 arachidonyl-CoA + 0.0194 cis-vaccenoyl-CoA + 0.0141 dihomo-gamma-linolenoyl-CoA + 0.0001 docosanoyl-CoA + 0.0001 eicosanoyl-CoA + 0.0081 gamma-linolenoyl-CoA + 0.0001 heneicosanoyl-CoA + 0.0001 heptadecanoyl-CoA + 0.0001 hexacosanoyl-CoA + 0.0001 hexacosenoyl-CoA + 0.0001 lauroyl-CoA + 0.0023 linolenoyl-CoA + 0.278 linoleoyl-CoA + 0.003 myristoyl-CoA + 0.0001 nonadecanoyl-CoA + 0.4519 oleoyl-CoA + 0.0001 palmitoleoyl-CoA + 0.0849 palmitoyl-CoA + 0.0001 pentadecanoyl-CoA + 0.0584 stearoyl-CoA + 0.0001 tetracosanoyl-CoA + 0.0001 tricosanoyl-CoA + 0.0001 tridecanoyl-CoA → acyl-CoA-LD-TG3 pool (liver tissue) in the cytosol. MAR00547, no gene assigned. PMID 16137924.
- 0.0005 (10Z)-heptadecenoyl-CoA + 0.0005 (11Z)-docosenoyl-CoA + 0.0005 (11Z)-eicosenoyl-CoA + 0.0005 (11Z,14Z)-eicosadienoyl-CoA + 0.0005 (11Z,14Z,17Z)-eicosatrienoyl-CoA + 0.0005 (13Z)-docosenoyl-CoA + 0.0005 (13Z)-eicosenoyl-CoA + 0.0005 (13Z)-octadecenoyl-CoA + 0.0005 (13Z,16Z)-docosadienoyl-CoA + 0.0005 (15Z)-tetracosenoyl-CoA + 0.0039 (4Z,7Z,10Z,13Z,16Z)-docosapentaenoyl-CoA + 0.0252 (4Z,7Z,10Z,13Z,16Z,19Z)-docosahexaenoyl-CoA + 0.0005 (5Z,8Z,11Z)-eicosatrienoyl-CoA + 0.0109 (5Z,8Z,11Z,14Z,17Z)-eicosapentaenoyl-CoA + 0.0005 (6Z,9Z)-octadecadienoyl-CoA + 0.0026 (6Z,9Z,12Z,15Z)-octadecatetraenoyl-CoA + 0.0005 (6Z,9Z,12Z,15Z,18Z)-tetracosapentaenoyl-CoA + 0.0005 (6Z,9Z,12Z,15Z,18Z,21Z)-tetracosahexaenoyl-CoA + 0.0005 (7Z)-octadecenoyl-CoA + 0.0005 (7Z)-tetradecenoyl-CoA + 0.0011 (7Z,10Z,13Z,16Z)-docosatetraenoyl-CoA + 0.0056 (7Z,10Z,13Z,16Z,19Z)-docosapentaenoyl-CoA + 0.0005 (8Z,11Z)-eicosadienoyl-CoA + 0.0178 (8Z,11Z,14Z,17Z)-eicosatetraenoyl-CoA + 0.0005 (9E)-octadecenoyl-CoA + 0.0005 (9E)-tetradecenoyl-CoA + 0.0005 (9Z,12Z,15Z,18Z)-tetracosatetraenoyl-CoA + 0.0005 (9Z,12Z,15Z,18Z,21Z)-tetracosapentaenoyl-CoA + 0.0005 10,13,16,19-docosatetraenoyl-CoA + 0.0005 10,13,16-docosatrienoyl-CoA + 0.0005 12,15,18,21-tetracosatetraenoyl-CoA + 0.0005 13,16,19-docosatrienoyl-CoA + 0.0005 5-tetradecenoyl-CoA + 0.0105 7-hexadecenoyl-CoA + 0.0005 9-eicosenoyl-CoA + 0.0005 9-heptadecenoyl-CoA + 0.0709 arachidonyl-CoA + 0.0271 cis-vaccenoyl-CoA + 0.0228 dihomo-gamma-linolenoyl-CoA + 0.0005 docosanoyl-CoA + 0.0005 eicosanoyl-CoA + 0.0036 gamma-linolenoyl-CoA + 0.0005 heneicosanoyl-CoA + 0.0005 heptadecanoyl-CoA + 0.0005 hexacosanoyl-CoA + 0.0005 hexacosenoyl-CoA + 0.0005 lauroyl-CoA + 0.0047 linolenoyl-CoA + 0.2479 linoleoyl-CoA + 0.0054 myristoyl-CoA + 0.0005 nonadecanoyl-CoA + 0.1143 oleoyl-CoA + 0.0005 palmitoleoyl-CoA + 0.2781 palmitoyl-CoA + 0.0005 pentadecanoyl-CoA + 0.1271 stearoyl-CoA + 0.0005 tetracosanoyl-CoA + 0.0005 tricosanoyl-CoA + 0.0005 tridecanoyl-CoA → acyl-CoA-LD-PC pool (liver tissue) in the cytosol. MAR00548, no gene assigned. PMID 16137925.
- 0.0005 (10Z)-heptadecenoyl-CoA + 0.0005 (11Z)-docosenoyl-CoA + 0.0005 (11Z)-eicosenoyl-CoA + 0.0005 (11Z,14Z)-eicosadienoyl-CoA + 0.0005 (11Z,14Z,17Z)-eicosatrienoyl-CoA + 0.0005 (13Z)-docosenoyl-CoA + 0.0005 (13Z)-eicosenoyl-CoA + 0.0005 (13Z)-octadecenoyl-CoA + 0.0005 (13Z,16Z)-docosadienoyl-CoA + 0.0005 (15Z)-tetracosenoyl-CoA + 0.0052 (4Z,7Z,10Z,13Z,16Z)-docosapentaenoyl-CoA + 0.0459 (4Z,7Z,10Z,13Z,16Z,19Z)-docosahexaenoyl-CoA + 0.0005 (5Z,8Z,11Z)-eicosatrienoyl-CoA + 0.0221 (5Z,8Z,11Z,14Z,17Z)-eicosapentaenoyl-CoA + 0.0005 (6Z,9Z)-octadecadienoyl-CoA + 0.0025 (6Z,9Z,12Z,15Z)-octadecatetraenoyl-CoA + 0.0005 (6Z,9Z,12Z,15Z,18Z)-tetracosapentaenoyl-CoA + 0.0005 (6Z,9Z,12Z,15Z,18Z,21Z)-tetracosahexaenoyl-CoA + 0.0005 (7Z)-octadecenoyl-CoA + 0.0005 (7Z)-tetradecenoyl-CoA + 0.0007 (7Z,10Z,13Z,16Z)-docosatetraenoyl-CoA + 0.0067 (7Z,10Z,13Z,16Z,19Z)-docosapentaenoyl-CoA + 0.0005 (8Z,11Z)-eicosadienoyl-CoA + 0.0163 (8Z,11Z,14Z,17Z)-eicosatetraenoyl-CoA + 0.0005 (9E)-octadecenoyl-CoA + 0.0005 (9E)-tetradecenoyl-CoA + 0.0005 (9Z,12Z,15Z,18Z)-tetracosatetraenoyl-CoA + 0.0005 (9Z,12Z,15Z,18Z,21Z)-tetracosapentaenoyl-CoA + 0.0005 10,13,16,19-docosatetraenoyl-CoA + 0.0005 10,13,16-docosatrienoyl-CoA + 0.0005 12,15,18,21-tetracosatetraenoyl-CoA + 0.0005 13,16,19-docosatrienoyl-CoA + 0.0005 5-tetradecenoyl-CoA + 0.0327 7-hexadecenoyl-CoA + 0.0005 9-eicosenoyl-CoA + 0.0005 9-heptadecenoyl-CoA + 0.2125 arachidonyl-CoA + 0.0285 cis-vaccenoyl-CoA + 0.0411 dihomo-gamma-linolenoyl-CoA + 0.0005 docosanoyl-CoA + 0.0005 eicosanoyl-CoA + 0.0011 gamma-linolenoyl-CoA + 0.0005 heneicosanoyl-CoA + 0.0005 heptadecanoyl-CoA + 0.0005 hexacosanoyl-CoA + 0.0005 hexacosenoyl-CoA + 0.0005 lauroyl-CoA + 0.0166 linolenoyl-CoA + 0.1312 linoleoyl-CoA + 0.0319 myristoyl-CoA + 0.0005 nonadecanoyl-CoA + 0.0619 oleoyl-CoA + 0.0005 palmitoleoyl-CoA + 0.1243 palmitoyl-CoA + 0.0005 pentadecanoyl-CoA + 0.1983 stearoyl-CoA + 0.0005 tetracosanoyl-CoA + 0.0005 tricosanoyl-CoA + 0.0005 tridecanoyl-CoA → acyl-CoA-LD-PE pool (liver tissue) in the cytosol. MAR00549, no gene assigned. PMID 16137926.
- 0.0005 (10Z)-heptadecenoyl-CoA + 0.0005 (11Z)-docosenoyl-CoA + 0.0005 (11Z)-eicosenoyl-CoA + 0.0005 (11Z,14Z)-eicosadienoyl-CoA + 0.0005 (11Z,14Z,17Z)-eicosatrienoyl-CoA + 0.0005 (13Z)-docosenoyl-CoA + 0.0005 (13Z)-eicosenoyl-CoA + 0.0005 (13Z)-octadecenoyl-CoA + 0.0005 (13Z,16Z)-docosadienoyl-CoA + 0.0005 (15Z)-tetracosenoyl-CoA + 0.0055 (4Z,7Z,10Z,13Z,16Z)-docosapentaenoyl-CoA + 0.0931 (4Z,7Z,10Z,13Z,16Z,19Z)-docosahexaenoyl-CoA + 0.0005 (5Z,8Z,11Z)-eicosatrienoyl-CoA + 0.0286 (5Z,8Z,11Z,14Z,17Z)-eicosapentaenoyl-CoA + 0.0005 (6Z,9Z)-octadecadienoyl-CoA + 0.0025 (6Z,9Z,12Z,15Z)-octadecatetraenoyl-CoA + 0.0005 (6Z,9Z,12Z,15Z,18Z)-tetracosapentaenoyl-CoA + 0.0005 (6Z,9Z,12Z,15Z,18Z,21Z)-tetracosahexaenoyl-CoA + 0.0005 (7Z)-octadecenoyl-CoA + 0.0005 (7Z)-tetradecenoyl-CoA + 0.0043 (7Z,10Z,13Z,16Z)-docosatetraenoyl-CoA + 0.0329 (7Z,10Z,13Z,16Z,19Z)-docosapentaenoyl-CoA + 0.0005 (8Z,11Z)-eicosadienoyl-CoA + 0.0174 (8Z,11Z,14Z,17Z)-eicosatetraenoyl-CoA + 0.0005 (9E)-octadecenoyl-CoA + 0.0005 (9E)-tetradecenoyl-CoA + 0.0005 (9Z,12Z,15Z,18Z)-tetracosatetraenoyl-CoA + 0.0005 (9Z,12Z,15Z,18Z,21Z)-tetracosapentaenoyl-CoA + 0.0005 10,13,16,19-docosatetraenoyl-CoA + 0.0005 10,13,16-docosatrienoyl-CoA + 0.0005 12,15,18,21-tetracosatetraenoyl-CoA + 0.0005 13,16,19-docosatrienoyl-CoA + 0.0005 5-tetradecenoyl-CoA + 0.0058 7-hexadecenoyl-CoA + 0.0005 9-eicosenoyl-CoA + 0.0005 9-heptadecenoyl-CoA + 0.2005 arachidonyl-CoA + 0.0131 cis-vaccenoyl-CoA + 0.0089 dihomo-gamma-linolenoyl-CoA + 0.0005 docosanoyl-CoA + 0.0005 eicosanoyl-CoA + 0.0011 gamma-linolenoyl-CoA + 0.0005 heneicosanoyl-CoA + 0.0005 heptadecanoyl-CoA + 0.0005 hexacosanoyl-CoA + 0.0005 hexacosenoyl-CoA + 0.0005 lauroyl-CoA + 0.0035 linolenoyl-CoA + 0.0177 linoleoyl-CoA + 0.0055 myristoyl-CoA + 0.0005 nonadecanoyl-CoA + 0.0323 oleoyl-CoA + 0.0005 palmitoleoyl-CoA + 0.0337 palmitoyl-CoA + 0.0005 pentadecanoyl-CoA + 0.4731 stearoyl-CoA + 0.0005 tetracosanoyl-CoA + 0.0005 tricosanoyl-CoA + 0.0005 tridecanoyl-CoA → acyl-CoA-LD-PS pool (liver tissue) in the cytosol. MAR00550, no gene assigned. PMID 16137927.
- 0.0005 (10Z)-heptadecenoyl-CoA + 0.0005 (11Z)-docosenoyl-CoA + 0.0005 (11Z)-eicosenoyl-CoA + 0.0005 (11Z,14Z)-eicosadienoyl-CoA + 0.0005 (11Z,14Z,17Z)-eicosatrienoyl-CoA + 0.0005 (13Z)-docosenoyl-CoA + 0.0005 (13Z)-eicosenoyl-CoA + 0.0005 (13Z)-octadecenoyl-CoA + 0.0005 (13Z,16Z)-docosadienoyl-CoA + 0.0005 (15Z)-tetracosenoyl-CoA + 0.0124 (4Z,7Z,10Z,13Z,16Z)-docosapentaenoyl-CoA + 0.0269 (4Z,7Z,10Z,13Z,16Z,19Z)-docosahexaenoyl-CoA + 0.0005 (5Z,8Z,11Z)-eicosatrienoyl-CoA + 0.0043 (5Z,8Z,11Z,14Z,17Z)-eicosapentaenoyl-CoA + 0.0005 (6Z,9Z)-octadecadienoyl-CoA + 0.0027 (6Z,9Z,12Z,15Z)-octadecatetraenoyl-CoA + 0.0005 (6Z,9Z,12Z,15Z,18Z)-tetracosapentaenoyl-CoA + 0.0005 (6Z,9Z,12Z,15Z,18Z,21Z)-tetracosahexaenoyl-CoA + 0.0005 (7Z)-octadecenoyl-CoA + 0.0005 (7Z)-tetradecenoyl-CoA + 0.0031 (7Z,10Z,13Z,16Z)-docosatetraenoyl-CoA + 0.0101 (7Z,10Z,13Z,16Z,19Z)-docosapentaenoyl-CoA + 0.0005 (8Z,11Z)-eicosadienoyl-CoA + 0.0179 (8Z,11Z,14Z,17Z)-eicosatetraenoyl-CoA + 0.0005 (9E)-octadecenoyl-CoA + 0.0005 (9E)-tetradecenoyl-CoA + 0.0005 (9Z,12Z,15Z,18Z)-tetracosatetraenoyl-CoA + 0.0005 (9Z,12Z,15Z,18Z,21Z)-tetracosapentaenoyl-CoA + 0.0005 10,13,16,19-docosatetraenoyl-CoA + 0.0005 10,13,16-docosatrienoyl-CoA + 0.0005 12,15,18,21-tetracosatetraenoyl-CoA + 0.0005 13,16,19-docosatrienoyl-CoA + 0.0005 5-tetradecenoyl-CoA + 0.0053 7-hexadecenoyl-CoA + 0.0005 9-eicosenoyl-CoA + 0.0005 9-heptadecenoyl-CoA + 0.2118 arachidonyl-CoA + 0.0266 cis-vaccenoyl-CoA + 0.0228 dihomo-gamma-linolenoyl-CoA + 0.0005 docosanoyl-CoA + 0.0005 eicosanoyl-CoA + 0.0012 gamma-linolenoyl-CoA + 0.0005 heneicosanoyl-CoA + 0.0005 heptadecanoyl-CoA + 0.0005 hexacosanoyl-CoA + 0.0005 hexacosenoyl-CoA + 0.0005 lauroyl-CoA + 0.0019 linolenoyl-CoA + 0.0678 linoleoyl-CoA + 0.0056 myristoyl-CoA + 0.0005 nonadecanoyl-CoA + 0.136 oleoyl-CoA + 0.0005 palmitoleoyl-CoA + 0.0678 palmitoyl-CoA + 0.0005 pentadecanoyl-CoA + 0.3553 stearoyl-CoA + 0.0005 tetracosanoyl-CoA + 0.0005 tricosanoyl-CoA + 0.0005 tridecanoyl-CoA → acyl-CoA-LD-PI pool (liver tissue) in the cytosol. MAR00551, no gene assigned. PMID 16137928.
- 0.002 (10Z)-heptadecenoyl-CoA + 0.002 (11Z)-docosenoyl-CoA + 0.002 (11Z)-eicosenoyl-CoA + 0.002 (11Z,14Z)-eicosadienoyl-CoA + 0.002 (11Z,14Z,17Z)-eicosatrienoyl-CoA + 0.002 (13Z)-docosenoyl-CoA + 0.002 (13Z)-eicosenoyl-CoA + 0.002 (13Z)-octadecenoyl-CoA + 0.002 (13Z,16Z)-docosadienoyl-CoA + 0.002 (15Z)-tetracosenoyl-CoA + 0.002 (4Z,7Z,10Z,13Z,16Z)-docosapentaenoyl-CoA + 0.003 (4Z,7Z,10Z,13Z,16Z,19Z)-docosahexaenoyl-CoA + 0.002 (5Z,8Z,11Z)-eicosatrienoyl-CoA + 0.0068 (5Z,8Z,11Z,14Z,17Z)-eicosapentaenoyl-CoA + 0.002 (6Z,9Z)-octadecadienoyl-CoA + 0.002 (6Z,9Z,12Z,15Z)-octadecatetraenoyl-CoA + 0.002 (6Z,9Z,12Z,15Z,18Z)-tetracosapentaenoyl-CoA + 0.002 (6Z,9Z,12Z,15Z,18Z,21Z)-tetracosahexaenoyl-CoA + 0.002 (7Z)-octadecenoyl-CoA + 0.002 (7Z)-tetradecenoyl-CoA + 0.002 (7Z,10Z,13Z,16Z)-docosatetraenoyl-CoA + 0.002 (7Z,10Z,13Z,16Z,19Z)-docosapentaenoyl-CoA + 0.002 (8Z,11Z)-eicosadienoyl-CoA + 0.002 (8Z,11Z,14Z,17Z)-eicosatetraenoyl-CoA + 0.002 (9E)-octadecenoyl-CoA + 0.002 (9E)-tetradecenoyl-CoA + 0.002 (9Z,12Z,15Z,18Z)-tetracosatetraenoyl-CoA + 0.002 (9Z,12Z,15Z,18Z,21Z)-tetracosapentaenoyl-CoA + 0.002 10,13,16,19-docosatetraenoyl-CoA + 0.002 10,13,16-docosatrienoyl-CoA + 0.002 12,15,18,21-tetracosatetraenoyl-CoA + 0.002 13,16,19-docosatrienoyl-CoA + 0.002 5-tetradecenoyl-CoA + 0.0358 7-hexadecenoyl-CoA + 0.002 9-eicosenoyl-CoA + 0.002 9-heptadecenoyl-CoA + 0.0136 arachidonyl-CoA + 0.0453 cis-vaccenoyl-CoA + 0.002 dihomo-gamma-linolenoyl-CoA + 0.002 docosanoyl-CoA + 0.002 eicosanoyl-CoA + 0.002 gamma-linolenoyl-CoA + 0.002 heneicosanoyl-CoA + 0.002 heptadecanoyl-CoA + 0.002 hexacosanoyl-CoA + 0.002 hexacosenoyl-CoA + 0.002 lauroyl-CoA + 0.0075 linolenoyl-CoA + 0.025 linoleoyl-CoA + 0.011 myristoyl-CoA + 0.002 nonadecanoyl-CoA + 0.061 oleoyl-CoA + 0.002 palmitoleoyl-CoA + 0.557 palmitoyl-CoA + 0.002 pentadecanoyl-CoA + 0.138 stearoyl-CoA + 0.002 tetracosanoyl-CoA + 0.002 tricosanoyl-CoA + 0.002 tridecanoyl-CoA → acyl-CoA-LD-SM pool (liver tissue) in the cytosol. MAR00552, no gene assigned. PMID 16137929.
- 0.0001 (10Z)-heptadecenoyl-CoA + 0.0001 (11Z)-docosenoyl-CoA + 0.0001 (11Z)-eicosenoyl-CoA + 0.0001 (11Z,14Z)-eicosadienoyl-CoA + 0.0001 (11Z,14Z,17Z)-eicosatrienoyl-CoA + 0.0001 (13Z)-docosenoyl-CoA + 0.0001 (13Z)-eicosenoyl-CoA + 0.0001 (13Z)-octadecenoyl-CoA + 0.0001 (13Z,16Z)-docosadienoyl-CoA + 0.0001 (15Z)-tetracosenoyl-CoA + 0.0016 (4Z,7Z,10Z,13Z,16Z)-docosapentaenoyl-CoA + 0.0081 (4Z,7Z,10Z,13Z,16Z,19Z)-docosahexaenoyl-CoA + 0.0001 (5Z,8Z,11Z)-eicosatrienoyl-CoA + 0.0003 (5Z,8Z,11Z,14Z,17Z)-eicosapentaenoyl-CoA + 0.0001 (6Z,9Z)-octadecadienoyl-CoA + 0.0025 (6Z,9Z,12Z,15Z)-octadecatetraenoyl-CoA + 0.0001 (6Z,9Z,12Z,15Z,18Z)-tetracosapentaenoyl-CoA + 0.0001 (6Z,9Z,12Z,15Z,18Z,21Z)-tetracosahexaenoyl-CoA + 0.0001 (7Z)-octadecenoyl-CoA + 0.0001 (7Z)-tetradecenoyl-CoA + 0.0032 (7Z,10Z,13Z,16Z)-docosatetraenoyl-CoA + 0.0018 (7Z,10Z,13Z,16Z,19Z)-docosapentaenoyl-CoA + 0.0001 (8Z,11Z)-eicosadienoyl-CoA + 0.0001 (8Z,11Z,14Z,17Z)-eicosatetraenoyl-CoA + 0.0001 (9E)-octadecenoyl-CoA + 0.0001 (9E)-tetradecenoyl-CoA + 0.0001 (9Z,12Z,15Z,18Z)-tetracosatetraenoyl-CoA + 0.0001 (9Z,12Z,15Z,18Z,21Z)-tetracosapentaenoyl-CoA + 0.0001 10,13,16,19-docosatetraenoyl-CoA + 0.0001 10,13,16-docosatrienoyl-CoA + 0.0001 12,15,18,21-tetracosatetraenoyl-CoA + 0.0001 13,16,19-docosatrienoyl-CoA + 0.0001 5-tetradecenoyl-CoA + 0.0229 7-hexadecenoyl-CoA + 0.0001 9-eicosenoyl-CoA + 0.0001 9-heptadecenoyl-CoA + 0.0521 arachidonyl-CoA + 0.0217 cis-vaccenoyl-CoA + 0.0023 dihomo-gamma-linolenoyl-CoA + 0.0001 docosanoyl-CoA + 0.0001 eicosanoyl-CoA + 0.003 gamma-linolenoyl-CoA + 0.0001 heneicosanoyl-CoA + 0.0001 heptadecanoyl-CoA + 0.0001 hexacosanoyl-CoA + 0.0001 hexacosenoyl-CoA + 0.0001 lauroyl-CoA + 0.0119 linolenoyl-CoA + 0.281 linoleoyl-CoA + 0.0024 myristoyl-CoA + 0.0001 nonadecanoyl-CoA + 0.4226 oleoyl-CoA + 0.0001 palmitoleoyl-CoA + 0.12 palmitoyl-CoA + 0.0001 pentadecanoyl-CoA + 0.0384 stearoyl-CoA + 0.0001 tetracosanoyl-CoA + 0.0001 tricosanoyl-CoA + 0.0001 tridecanoyl-CoA → acyl-CoA-bile-PC pool in the cytosol. MAR00553, no gene assigned. PMID 3111757.
- cholesterol-ester pool ⇌ 0.0004 cholesterol-ester-10,13,16,19-docosa + 0.0004 cholesterol-ester-10,13,16-docosa + 0.0004 cholesterol-ester-10-hepta + 0.0004 cholesterol-ester-11,14,17-eico + 0.0004 cholesterol-ester-11,14-eicosa + 0.0004 cholesterol-ester-11-docose + 0.0004 cholesterol-ester-11-eico + 0.0004 cholesterol-ester-12,15,18,21-tetracosa + 0.0004 cholesterol-ester-13,16,19-doco + 0.0004 cholesterol-ester-13,16-docosa + 0.0004 cholesterol-ester-13-docose + 0.0004 cholesterol-ester-13-eicose + 0.0004 cholesterol-ester-13-octade + 0.0004 cholesterol-ester-15-tetra + 0.0278 cholesterol-ester-4,7,10,13,16,19-doco + 0.0038 cholesterol-ester-4,7,10,13,16-docosa + 0.0116 cholesterol-ester-5,8,11,14,17-eico + 0.0004 cholesterol-ester-5,8,11-eico + 0.0004 cholesterol-ester-5-tetra + 0.0004 cholesterol-ester-6,9,12,15,18,21-tetra + 0.0004 cholesterol-ester-6,9,12,15,18-tetraco + 0.0025 cholesterol-ester-6,9,12,15-octa + 0.0004 cholesterol-ester-6,9-octa + 0.0059 cholesterol-ester-7,10,13,16,19-docosa + 0.0014 cholesterol-ester-7,10,13,16-docosa + 0.0004 cholesterol-ester-7-hexa + 0.0004 cholesterol-ester-7-octade + 0.0004 cholesterol-ester-7-tetrade + 0.0115 cholesterol-ester-8,11,14,17-eico + 0.0004 cholesterol-ester-8,11-eico + 0.0004 cholesterol-ester-9,12,15,18,21-tetra + 0.0004 cholesterol-ester-9,12,15,18-tetraco + 0.0004 cholesterol-ester-9-eicose + 0.0004 cholesterol-ester-9-heptade + 0.0004 cholesterol-ester-9-octa + 0.0004 cholesterol-ester-9-tetrade + 0.1083 cholesterol-ester-arach + 0.025 cholesterol-ester-cis-vac + 0.0215 cholesterol-ester-dihomo-gamma + 0.0004 cholesterol-ester-docosa + 0.0004 cholesterol-ester-eico + 0.0029 cholesterol-ester-gamma-lin + 0.0004 cholesterol-ester-heneico + 0.0004 cholesterol-ester-hepta + 0.0004 cholesterol-ester-hexacosa + 0.0004 cholesterol-ester-hexecose + 0.0004 cholesterol-ester-laur + 0.1915 cholesterol-ester-lin + 0.0084 cholesterol-ester-linolen + 0.0133 cholesterol-ester-myrist + 0.0004 cholesterol-ester-nanode + 0.1545 cholesterol-ester-ol + 0.222 cholesterol-ester-palm + 0.0219 cholesterol-ester-palmn + 0.0004 cholesterol-ester-penta + 0.1498 cholesterol-ester-stea + 0.0004 cholesterol-ester-tetraco + 0.0004 cholesterol-ester-trico + 0.0004 cholesterol-ester-tridec in the endoplasmic reticulum. cholesterol-ester pool formation and breakdown, no gene assigned.